Caption: Genetic organization of pieBGC from S. conglobatus (A) and the proposed biosynthetic pathway of compounds 1–7 (B). The compounds isolated in this study are indicated by red numbers.
Paper: Investigation of carbonyl amidation and O-methylation during biosynthesis of the pharmacophore pyridyl of antitumor piericidins. Wanlu Li, et al. Synth Syst Biotechnol. 2022 Sep;7(3):880-886. PMC9112059, F2
Pathway figure: Investigation of carbonyl amidation and O-methylation during biosynthesis of the pharmacophore pyridyl of antitumor piericidins
